*Citrate Cycle (TCA) in Leishmania major strain Friedlin
Subsystem of OptFlux repository model iAC560, a genome-scale metabolic model of Leishmania major strain Friedlin. It holds 15 reactions and 25 genes.

- Fumarate + H + Nicotinamide adenine dinucleotide reduced → Nicotinamide adenine dinucleotide + Succinate in the glycosome. fumarate reductase (NADH-dependent), glycosomal (EC 1.3.1.6), encoded by LmjF35.1180.
- Fumarate + H2O ⇌ L Malate in the glycosome. fumarase, glycosomal (EC 4.2.1.2), encoded by LmjF29.1960.
- L Malate + Nicotinamide adenine dinucleotide ⇌ H + Nicotinamide adenine dinucleotide reduced + Oxaloacetate in the glycosome. malate dehydrogenase, glycosomal (EC 1.1.1.37), encoded by LmjF19.0710.
- ATP + Oxaloacetate ⇌ ADP + CO2 + Phosphoenolpyruvate in the glycosome. phosphoenolpyruvate carboxykinase, glycosomal (EC 4.1.1.49), encoded by LmjF27.1805 or LmjF27.1810.
- L Malate + Nicotinamide adenine dinucleotide ⇌ H + Nicotinamide adenine dinucleotide reduced + Oxaloacetate in the cytosol. malate dehydrogenase (EC 1.1.1.37), encoded by LmjF28.2860.
- Citrate ⇌ Isocitrate in the mitochondria. Aconitate hydratase (EC 4.2.1.3), encoded by LmjF18.0510.
- Isocitrate + Nicotinamide adenine dinucleotide phosphate → 2 Oxoglutarate + CO2 + Nicotinamide adenine dinucleotide phosphate reduced in the mitochondria. Isocitrate dehydrogenase (NADP+) (EC 1.1.1.42), encoded by LmjF33.2550 or LmjF10.0290.
- 2 Oxoglutarate + H + Lipoamide ⇌ CO2 + S Succinyldihydrolipoamide in the mitochondria. 2-oxoglutarate dehydrogenase (lipoamide) (EC 1.2.4.2), encoded by LmjF27.0880 or LmjF36.3470.
- Coenzyme A + S Succinyldihydrolipoamide → Dihydrolipoamide + Succinyl CoA in the mitochondria. 2-oxoglutarate dehydrogenase (dihydrolipoamide S-succinyltransferase) (EC 2.3.1.61), encoded by LmjF28.2420.
- Coenzyme A + GTP + Succinate ⇌ GDP + Phosphate + Succinyl CoA in the mitochondria. Succinyl CoA synthetase (GDP-forming), mitochondrial (EC 6.2.1.4), encoded by (LmjF25.2130 and LmjF36.2950) or (LmjF25.2140 and LmjF36.2950).
- Acetyl CoA + H2O + Oxaloacetate → Citrate + Coenzyme A + H in the mitochondria. citrate synthase (EC 4.1.3.7), encoded by LmjF18.0670 or LmjF18.0680.
- Fumarate + H + Nicotinamide adenine dinucleotide reduced → Nicotinamide adenine dinucleotide + Succinate in the mitochondria. fumarate reductase (NADH-dependent), mitochondrial (EC 1.3.1.6), encoded by LmjF35.1190 or LmjF35.0830.
- FAD + Succinate ⇌ FADH2 + Fumarate in the mitochondria. succinate dehydrogenase (EC 1.3.99.1), encoded by LmjF24.1630.
- Fumarate + H2O ⇌ L Malate in the mitochondria. fumarase, mitochondrial (EC 4.2.1.2), encoded by LmjF24.0320.
- L Malate + Nicotinamide adenine dinucleotide ⇌ H + Nicotinamide adenine dinucleotide reduced + Oxaloacetate in the mitochondria. malate dehydrogenase, mitochondrial (EC 1.1.1.37), encoded by LmjF34.0150 or LmjF34.0140 or LmjF34.0160 or LmjF34.0130.

Genes: LmjF18.0510, LmjF27.0880, LmjF36.3470, LmjF28.2420, LmjF18.0670, LmjF18.0680, LmjF35.1180, LmjF35.1190, LmjF35.0830, LmjF29.1960, LmjF24.0320, LmjF33.2550, LmjF10.0290, LmjF28.2860, LmjF19.0710, LmjF34.0150, LmjF34.0140, LmjF34.0160, LmjF34.0130, LmjF27.1805, LmjF27.1810, LmjF24.1630, LmjF25.2130, LmjF36.2950, LmjF25.2140